Organism: Homo sapiens
Source: CORUM
Cell line: HEK 293 cells
Purification: anti tag coimmunoprecipitation
Reference: PMID 18332145

Subunits (3):
- BRAF (B-Raf proto-oncogene, serine/threonine kinase): Serine/threonine-protein kinase B-raf
- RAF1 (Raf-1 proto-oncogene, serine/threonine kinase): RAF proto-oncogene serine/threonine-protein kinase
- YWHAZ (tyrosine 3-monooxygenase/tryptophan 5-monooxygenase activation protein zeta): 14-3-3 protein zeta/delta

Complex: BRAF-RAF1-YWHAZ complex
Expression of IMP/BRAP (impedes mitogenic signal propagation, Ras effector and ubiquitin-protein isopeptide ligase family member) blocked BRAF-RAF1 complex formation. Although 14-3-3 association has been implicated as a prerequisite for B-Raf-c-Raf complex formation, IMP impaired Raf hetero-oligomerization without affecting the relative amounts of 14-3-3 coprecipitating with B-Raf (PMID: 18332145).
Synonyms: BRAF-RAF1-14-3-3 complex
Functions: MAPK cascade; 14-3-3 protein binding; protein serine/threonine kinase binding
